Compound: Melochinone
KEGG compound C10727

[Properties]
- Formula: C22H21NO2
- Exact mass: 331.1572
- Mol weight: 331.41

[Classification]
- Phytochemical compounds > Alkaloids > Alkaloids derived from tryptophan and anthranilic acid > Quinoline alkaloids

[Cross-references]
- CAS: 57609-68-4
- PubChem: 12910
- ChEBI: 6738
- KNApSAcK: C00002188
- NIKKAJI: J31.868J
